Guanosine Triphosphate
Danio rerio, Comparative Toxicogenomics Database, MeSH D006160

Effects on cell and tissue processes:
- [[chromic chloride results in increased abundance of Chromium] which affects purine nucleotide metabolic process] which results in increased abundance of Guanosine Triphosphate, in Embryo, Nonmammalian (PMID 36727205)
- [[Potassium Dichromate results in increased abundance of Chromium] which affects purine nucleotide metabolic process] which results in increased abundance of Guanosine Triphosphate, in Embryo, Nonmammalian (PMID 36727205)
